Possible Homo sapiens genes, matched automatically to the figure's text: TREX1, DNASE2, TBK1, IRF3, CGAS
Possible Mus musculus genes, matched automatically to the figure's text: Trex1, Tbk1, Irf3, Cgas

Caption: When cells are stressed by various stimuli, which lead to escape of nuclear or mitochondrial DNA to the cytosol, the cGAS STING pathway is activated, followed by degradation of STING by autophagy. Normal cells also harbor DNAses that degrade cytosolic DNA. During aging, the expression of these DNAses decrease, leading to a build-up of extranuclear DNA. Moreover, compromised autophagy delays clearance of activated STING and other cell debris, leading to further accumulation of cytosolic DNA, further amplifying the cycle and leading to heightened inflammation.
Paper: Signaling by cGAS-STING in Neurodegeneration, Neuroinflammation and Aging. Bindu D. Paul, et al. Trends Neurosci. ;44(2):83-96. PMC8662531, F4
Pathway figure: Aging and the cGAS-STING pathway
